Protein complexes predicted from mass spectrometry experiments, hu.MAP 3.0, confidence level 6 of 6 (1 is the highest)
Organism: Homo sapiens

Complex 13202.1: DIRAS3, MTIF2, METTL2A
Complex 13203.1: CASP3, SLC35A1, KCNA10
Complex 13204.1: NADSYN1, LBHD1, EMC6, CHIC2
Complex 13205.1: LONRF3, TNRC6A, AGO3, TNRC6C, AGO4, AGO2, AGO1, TNRC6B
Complex 13206.1: ACADL, RHOA, ANKRD16
Complex 13207.1: WNT9A, Q6ZVP2
Complex 13208.1: NOBOX, OSM, FOXE3, C5orf22
Complex 13209.1: ZFP2, ZNF567, ZNF565, ZNF75A, ZNF71
Complex 13210.1: IPO7, APRT, PHYHD1, ZFAND6, ZSCAN31
Complex 13211.1: CYP26A1, POPDC1, KCNB2, KCNS3, KCNF1, KCNQ5
Complex 13212.1: FABP7, SLC16A8, NTHL1, CAPN12, ENGASE, OTUB2, SLC40A1, PEMT
Complex 13213.1: LMNB1, EMD, SLC35F6, YIPF4
Complex 13214.1: WDR27, CNTRL, GOLGA1, ADAM18
Complex 13215.1: SLC2A4, SMAP2, SLC22A12
Complex 13216.1: TOM1, TOM1L1, PLAC9, TOM1L2, TOLLIP, CUEDC1
Complex 13217.1: CTSA, KHK, RORC, KLHDC9
Complex 13218.1: NAP1L3, PLCD4, NAP1L2
Complex 13219.1: SLC25A14, PDCD1, SLC25A28
Complex 13220.1: SLC34A2, UQCC2
Complex 13221.1: GRP, CSTL1
Complex 13222.1: GMFB, HDDC2, NUDT13
Complex 13223.1: PIP5K1C, KANK4
Complex 13224.1: CIT, CDH15, RTKN
Complex 13225.1: RAB41, RAB6C
Complex 13226.1: ZNF749, ZNF623
Complex 13227.1: POU2F1, ARFIP1, HSPA2, CFAP298, HSF1, HSF2, PTK2, ENDOG, QRICH1, EDRF1, C3orf38, UBAP2, SCYL2, MAVS, FAM114A1, STAM, HMCES, TGM7, OR7D2, DPH2, ILRUN, ARMC1, HSPBP1, HSF4
Complex 13228.1: LRRIQ3, ART3, PTGR1, ATPSCKMT
Complex 13229.1: ERICH5, DUSP23
Complex 13230.1: TOX3, TTC29, EPB41L4A
Complex 13231.1: SLIT1, HTR1B, SLC1A4, GALNT3, NAPEPLD, SYNE2, CLEC4M, CD209, TMCC3, SNX13, RFNG
Complex 13232.1: HS3ST1, VGF, FGF19, IL10, EDDM3A, IL20
Complex 13233.1: PDE6D, UBL3, CDC25C, RAB28, RPGR, TBC1D10A, INPP5E
Complex 13234.1: GLB1L3, CDH19, SFXN1
Complex 13235.1: GOLGA8J, H2BC3, Q08AF8, SLBP
Complex 13236.1: BCAS3, WIPI2
Complex 13237.1: TNS2, BICD2, DOCK2, BICD1
Complex 13238.1: FAM107A, CSNK1A1L, ANKRD49, ARFGAP3, FKBPL
Complex 13239.1: PEX7, PHYH, ACAA1, PEX39, NANOS1, PEX13
Complex 13240.1: ZNF17, PTX3, ZNF273, LTBP2, ZNF628, ZKSCAN2, ZNF497, ZNF627, ZNF654, ZNF526, ZNF669, ZNF775, ZNF594, ZNF607, ZNF251
Complex 13241.1: LHFPL1, TTC39C, OR6T1, SLC22A17, TSPAN10
